Pathway: glycine biosynthesis
Organism: Xylella fastidiosa (strain M23)

Class: Amino-acid biosynthesis

Sub-pathway: glycine from L-serine
Step 1 of 1: Serine hydroxymethyltransferase, gene glyA (XfasM23_1851), UniProt B2I8R0, EC 2.1.2.1
  (6R)-5,10-methylene-5,6,7,8-tetrahydrofolate + glycine + H2O = (6S)-5,6,7,8-tetrahydrofolate + L-serine [RHEA:15481]
  Cofactors: pyridoxal 5'-phosphate
  Location: Cytoplasm
  Evidence for the pathway: by sequence model
